Curated chemical-gene interactions, Comparative Toxicogenomics Database
Organism: Homo sapiens

Interactions in context:
- IFNL3 gene SNP affects the susceptibility to [the compound co-treated with Ribavirin] (PMID 19749757, 19749758)

Compound: peginterferon alfa-2a (MeSH C100416)
